Pathway figure: Biophysical Regulation of Lipid Biosynthesis in the Plasma Membrane
Paper: Biophysical Regulation of Lipid Biosynthesis in the Plasma Membrane. Stephen H. Alley, et al. Biophys J. 2008 Apr 15;94(8):2938-2954. PMC2275695, FIGURE 2

Caption: A. laidlawii lipid biosynthetic network. (A) The biochemical network. The main lipids in the plasma membrane of A. laidlawii A-EF22 are (): phosphatidylglycerol (PG), diacylglycerol (DAG), monoglucosyl-DAG (MGlcDAG), diglucosyl-DAG (DGlcDAG), and glycerophosphoryl-DGlcDAG (GPDGlcDAG). Phosphatidic acid (PA), the liponuleotide CDP-DAG, and PG-phosphate (PGP) are lipid intermediates. The top branch is the PG pathway and the bottom branch is the glucolipid pathway. The abbreviated soluble reactants are glucose (Glc) and UDP-Glc, glycerol-3-phosphate (G3P), the inorganic phosphate ions Pi and PPi, and the nucleotide CTP. R indicates an acyl chain. Six of the seven enzymes have irreversible rate equations. A. laidlawii also synthesizes three monoacyl derivatives of the glucolipids: monoacyl-MGlcDAG (MAMGlcDAG), monoacyl-DGlcDAG (MADGlcDAG), and monoacyl-bisglycerophosphoryl-DGlcDAG (MABGPDGlcDAG) (). However, these lipids have been excluded from the model as they are not always synthesized () and their biosynthetic pathways have been postulated, but are not known (). (B) A biophysical picture of the network. Lipids are color coded according to their Js, which is linked to their molecular shape as shown. The same color code is used to show that the activity of MGS and DGS increases when the plasma membrane has a large negative It can be seen, for instance, that in the case of the lower pathway the effect of MGS and DGS is to increase the effective size of the headgroup of the lipid upon which they are acting and therefore systematically increase the value of Js among DAG, MGlcDAG, and DGlcDAG. By controlling the rate of the steps between DAG/MGlcDAG and MGlcDAG/DGlcDAG, the system is capable of regulating A. laidlawii also synthesizes three monoacyl-derivatives of the glucolipids: monoacyl-MGlcDAG (MAMGlcDAG), monoacyl-DGlcDAG (MADGlcDAG), and monoacyl-bisglycerophosphoryl-DGlcDAG (MABGPDGlcDAG) (). However, these lipids have been excluded from the model as they are not always synthesized () and their biosynthetic pathways have been postulated, but are not known ().
